Reaction: S-adenosyl-L-methionine zwitterion (CHEBI:59789) + DNA cytosine (CHEBI:17873) => S-adenosyl-L-homocysteine (CHEBI:16680) + DNA N(4)-methylcytosine (CHEBI:15988)

Mechanism proposal 1 (rating 3 of 3): Asp96 abstracts the proton of the cytsosine base via a charge relay with Ser53. This step occurs first, followed by the nucleophilic attack of the activated amine on the methyl group of SAM.
Step 1. 
References: (PMID:9207015); (PMID:22699309); (PMID:20524651); (PMID:9927736); (PMID:11405235)

Catalytic residues:
- Asp96 (Asp96 in PDB 1boo chain A, CATH 3.40.50.150): proton shuttle (general acid/base)
- Ser53 (Ser53 in PDB 1boo chain A, CATH 3.40.50.150): proton shuttle (general acid/base)
- Pro54 (Pro54 in PDB 1boo chain A, CATH 3.40.50.150), main-C: electrostatic stabiliser, modifies pKa

The enzyme is site-specific DNA-methyltransferase (cytosine-N4-specific) (EC 2.1.1.113), M-CSA entry 427. Reference protein: pvuIIM (P11409) of Proteus hauseri.
This methylase recognizes the double-stranded sequence CAGCTG, causes specific methylation on C-4 on both strands, and protects the DNA from cleavage by the PvuII endonuclease.
